A KEGG ortholog group

## Reactions catalysed
Cyanate + H+ + HCO3- <=> CO2 + Carbamate (R03546)
Cyanate + HCO3- + H+ <=> Ammonia + 2 CO2 (R10079)

## Pathways
Nitrogen metabolism (map00910)
Metabolic pathways (map01100)

## Functional classification
Enzymes > 4. Lyases > 4.2  Carbon-oxygen lyases > 4.2.1  Hydro-lyases > 4.2.1.104  cyanase

This ortholog is cyanate lyase.
KEGG ortholog K01725
Symbol: cynS
EC: 4.2.1.104

## Genes in model organisms
Arabidopsis thaliana (thale cress): CYN
Escherichia coli K-12 MG1655: cynS
Oryza sativa japonica (Japanese rice): Cyanase
Pseudomonas aeruginosa PAO1: cynS
Synechocystis sp. PCC 6803: cynS

## Cross-references
COG: COG1513
GO: 0008824

## References
Harano Y et al. Identification and nitrogen regulation of the cyanase gene from the cyanobacteria Synechocystis sp. strain PCC 6803 and Synechococcus sp. strain PCC 7942. J Bacteriol 179:5744-50 (1997) PMID:9294430
